Category: Spermatids
Organism: Homo sapiens
Source: UniProt tissue, tissue

Members (20):
AKAP3, CCDC65, CDY1, DDX3X, DNAJB6, GARIN3, GOLGA6A, HEMGN, HSPA1L, MAP1S, PARK7, PIWIL1, PRSS37, PRSS55, PRY, SLC26A8, SPPL2C, TMPRSS12, TPPP2, ZER1